Pathway figure: Glucose metabolism shows an increase in glycolysis, sorbitol, and PPP pathway activity in urothelial carcinoma
Paper: Metabolomics analysis reveals distinct profiles of nonmuscle‐invasive and muscle‐invasive bladder cancer. Divya Sahu, et al. Cancer Med. 2017 Sep;6(9):2106-2120. PMC5603845, F2

Caption: Glucose metabolism shows an increase in glycolysis, sorbitol, and PPP pathway activity in urothelial carcinoma. Box plots show a comparison between histologically normal urothelium (NORMAL) and urothelial carcinoma (UCa) matched pairs. This schematic shows glucose utilization pathways that include glycolysis, PPP, and sorbitol pathways.
